Type: protein
Organism: Homo sapiens

Curated causal relations that act on it:
GSK3B (Glycogen synthase kinase-3 beta) acts, with unknown effect, on [this protein] by phosphorylation at Ser155 (KTTTPPSsPPPTAVS), Thr151 (PATPKTTtPPSSPPP).
  Evidence (PMID 15752768; in vitro): GSK3β interacts with and phosphorylates [this protein] in vitro. GSK3β interacts with and phosphorylates [this protein] in vitro. the functional extent of the [this protein] phosphorylation sites to participate in cellular processes through GSK3β remains to be investigated.

Regulated entity: CABYR
Identifier: O75952
Protein name: Calcium-binding tyrosine phosphorylation-regulated protein